2-deoxy-alpha-D-glucoside deoxyglucohydrolase
KEGG reaction R02588

Equation:
2-Deoxy-alpha-D-glucoside + H2O <=> Alcohol + 2-Deoxy-D-glucose

Compounds:
  H2O (C00001, H2O)
  Alcohol (C00069, HOR)
  2-Deoxy-D-glucose (C00586, C6H12O5)
  2-Deoxy-alpha-D-glucoside (C03573, C6H11O5R)

Substrate-product pairs:
  Alcohol / 2-Deoxy-alpha-D-glucoside (RC00529)
  2-Deoxy-D-glucose / 2-Deoxy-alpha-D-glucoside (RC00530)

Enzymes:
  2-deoxyglucosidase (EC 3.2.1.112)

Cross-references:
  RHEA: 15320
